EC 1.1.1.338: (2R)-3-sulfolactate dehydrogenase (NADP+) (BRENDA)
Reaction: (2R)-3-sulfolactate + NADP+ = 3-sulfopyruvate + NADPH + H+
Class: Oxidoreductases > Acting on the CH-OH group of donors > With NAD+ or NADP+ as acceptor
Synonyms: (R)-sulfolactate dehydrogenase, (R)-sulfolactate:NAD+ oxidoreductase, (R)-sulfolactate:NADP+ oxidoreductase, ComC, L-sulfolactate dehydrogenase
BRENDA pathways: coenzyme M biosynthesis
KEGG pathways: Cysteine and methionine metabolism
MetaCyc pathways: sulfolactate degradation I

Denger, K.; Cook, A.M. Racemase activity effected by two dehydrogenases in sulfolactate degradation by Chromohalobacter salexigens: purification of (S)-sulfolactate dehydrogenase (2010), Microbiology, 156, 967-974.
Organisms: Chromohalobacter salexigens
Protein: comC (Q1QWN5) (DSM 3043)
Substrates and products: (S)-3-sulfolactate + NADP+ <=> 3-sulfopyruvate + NADPH + H+ (specific activity for oxidation of sulfolactate is about 5% of the activity for reduction of 3-sulfopyruvate); 3-sulfopyruvate + NADPH + H+ <=> (S)-3-sulfolactate + NADP+ (specific activity for oxidation of sulfolactate is about 5% of the activity for reduction of 3-sulfopyruvate); no substrate: pyruvate, oxaloacetate, (S)-malate, (S)-lactate, (R)-malate, (R)-lactate
Cofactors: no cosubstrate: NADH; NADPH
KM: 0.1 mM for NADPH (pH 9.0, 23°C); 0.14 mM for 3-sulfopyruvate (pH 9.0, 23°C); 1.2 mM for NADP+ (pH 9.0, 23°C); 19 mM for (S)-3-sulfolactate (pH 9.0, 23°C)
Expression: up-regulated (expression is induced by growth on sulfolactate)
Subunits: 2 * 37000, SDS-PAGE
Molecular weight: 37000 Da (2 * 37000, SDS-PAGE)
Storage: -18°C, stable against freezing and thawing; 4°C, stable for several weeks
Names used: ComC